PLD2 (phospholipase D2)
Signalling relations curated in SPIKE. Organism: Homo sapiens.

- Upstream: CDK5 activates (+) PLD2 by phosphorylation [Lee 2008, PMID 18625302]
- Interacts with: STXBP1 [PMID 14744865]; CFTR (Y2H) [PMID 17145710]; FYN (IP) [PMID 16713569]; PTPN1 (IP) [PMID 15896299]; PLCG1 [PMID 12646582]; EGFR [PMID 9837959]; FTSJ1 (Y2H) [PMID 17145710]; CDK5 [PMID 18625302]; CFL1 (IP) [PMID 17853892]; GAPDH (IP) [PMID 16713569]